A lipid-related gene of Rattus norvegicus (LIPID MAPS Proteome Database).

Similarity: Belongs to the ABC transporter superfamily
KEGG pathways: ABC transporters; Fat digestion and absorption
GO function: ATPase activity, coupled to transmembrane movement of substances (IDA); ATP binding (IEA)
GO process: cellular response to cholesterol (IEP); cholesterol transport (IDA); lipoprotein biosynthetic process (IMP); phospholipid transport (IDA); response to drug (IEP); response to nutrient (IEP); transmembrane transport (IDA)
GO component: cell surface (IDA)
Domains: AAA+ ATPase domain; ABC transporter A, ABCA; ABC transporter, conserved site; ABC_transporter-like; P-loop containing nucleoside triphosphate hydrolase

Name of this entry: Abca1, ATP-binding cassette, subfamily A (ABC1), member 1 (Rattus norvegicus).